3-oxo-cis-palm-9-eoyl-[acyl-carrier protein] (cpd15375) in ModelSEED biochemistry

formula C27H47N2O9PRS, charge -1, mass 607.0

BiGG 3ocpalm9eACP

Formed in:
- Malonyl-acyl-carrierprotein- + Tetradecenoyl-ACP <=> CO2 + ACP + 3-oxo-cis-palm-9-eoyl-[acyl-carrier protein] (rxn08000, EC 2.3.1.41)
Consumed in:
- NADPH + H+ + 3-oxo-cis-palm-9-eoyl-[acyl-carrier protein] <=> NADP + (R)-3-hydroxy-cis-palm-9-eoyl-[acyl-carrier protein] (rxn07991, EC 1.1.1.100)